SELENBP1: pathway-derived functional interactions
Reactome functional interaction network. Organism: Homo sapiens.

SELENBP1 is acted on by [expression control] FOXA1.